Organism: Synechocystis sp. (strain ATCC 27184 / PCC 6803 / Kazusa)

Sub-pathway: CoA from (R)-pantothenate
Step 1 of 5: Type III pantothenate kinase, gene coaX (slr0812), UniProt P74045, EC 2.7.1.33
  (R)-pantothenate + ATP = (R)-4'-phosphopantothenate + ADP + H(+) [RHEA:16373]
  Cofactors: NH4(+), K(+)
  Location: Cytoplasm
  Evidence for the pathway: by sequence model
Step 2 of 5: Coenzyme A biosynthesis bifunctional protein CoaBC, gene coaBC (sll0250), UniProt P73881, EC 4.1.1.36, 6.3.2.5
  N-[(R)-4-phosphopantothenoyl]-L-cysteine + H(+) = (R)-4'-phosphopantetheine + CO2 [RHEA:16793]
  (R)-4'-phosphopantothenate + L-cysteine + CTP = N-[(R)-4-phosphopantothenoyl]-L-cysteine + CMP + diphosphate + H(+) [RHEA:19397]
  Cofactors: Mg(2+), FMN
  Evidence for the pathway: by sequence model
Step 3 of 5: Coenzyme A biosynthesis bifunctional protein CoaBC, gene coaBC (sll0250), UniProt P73881, EC 4.1.1.36, 6.3.2.5
  N-[(R)-4-phosphopantothenoyl]-L-cysteine + H(+) = (R)-4'-phosphopantetheine + CO2 [RHEA:16793]
  (R)-4'-phosphopantothenate + L-cysteine + CTP = N-[(R)-4-phosphopantothenoyl]-L-cysteine + CMP + diphosphate + H(+) [RHEA:19397]
  Cofactors: Mg(2+), FMN
  Evidence for the pathway: by sequence model
Step 4 of 5: Phosphopantetheine adenylyltransferase, gene coaD (slr0847), UniProt Q55435, EC 2.7.7.3
  (R)-4'-phosphopantetheine + ATP + H(+) = 3'-dephospho-CoA + diphosphate [RHEA:19801]
  Cofactors: Mg(2+)
  Location: Cytoplasm
  Evidence for the pathway: by sequence model
Step 5 of 5: Dephospho-CoA kinase, gene coaE (slr0553), UniProt Q55515, EC 2.7.1.24
  3'-dephospho-CoA + ATP = ADP + CoA + H(+) [RHEA:18245]
  Location: Cytoplasm
  Function: Catalyzes the phosphorylation of the 3'-hydroxyl group of dephosphocoenzyme A to form coenzyme A.
  Evidence for the pathway: by sequence model

Pathway: coenzyme A biosynthesis (cofactor biosynthesis) in Synechocystis sp. (strain ATCC 27184 / PCC 6803 / Kazusa).
